Pathway figure: Visualization of Spatiotemporal Energy Dynamics of Hippocampal Neurons by Mass Spectrometry during a Kainate-Induced Seizure
Paper: Visualization of Spatiotemporal Energy Dynamics of Hippocampal Neurons by Mass Spectrometry during a Kainate-Induced Seizure. Yuki Sugiura, et al. PLoS One. 2011;6(3):e17952. PMC3062556, F2

Caption: Relative quantitative comparisons of glycolysis and TCA cycle-related metabolites using CE-MS. In addition, IMS results of key metabolites for each pathway, including fructose 1,6-bi-phosphates in glycolysis and citrate in the TCA cycle, are also presented. Each result is mapped on the metabolic pathway (n = 4; *p<0.05, **p<0.01; Welch's t-test). Colored graphs indicate significant increases (orange) and decreases (blue). Open graphs indicate “not detected.” The full name of each abbreviated metabolite is shown in .
